tnfb (ZFIN:ZDB-GENE-050601-2)
GO-CAM causal activity model. Organism: Danio rerio.

Annotated activities:
- tnfb acts causally upstream of or within liver development [PMID 21064033]